Organism: Haemophilus influenzae (strain PittEE)

Sub-pathway: S-methyl-5-thio-alpha-D-ribose 1-phosphate from S-methyl-5'-thioadenosine (hydrolase route)
Step 1 of 2: 5'-methylthioadenosine/S-adenosylhomocysteine nucleosidase, gene mtnN (CGSHiEE_05950), UniProt A5UCP4, EC 3.2.2.9
  S-adenosyl-L-homocysteine + H2O = S-(5-deoxy-D-ribos-5-yl)-L-homocysteine + adenine [RHEA:17805]
  S-methyl-5'-thioadenosine + H2O = 5-(methylsulfanyl)-D-ribose + adenine [RHEA:13617]
  5'-deoxyadenosine + H2O => 5-deoxy-D-ribose + adenine [RHEA:29859]
  Evidence for the pathway: by sequence model

Pathway: L-methionine biosynthesis via salvage pathway (amino-acid biosynthesis) in Haemophilus influenzae (strain PittEE).
